Organism: Wolbachia sp. subsp. Drosophila simulans (strain wRi)

Member: Elongation factor P, gene efp (WRi_013080), UniProt C0R4Z2
  Location: Cytoplasm
  Function: Involved in peptide bond synthesis. Stimulates efficient translation and peptide-bond synthesis on native or reconstituted 70S ribosomes in vitro. Probably functions indirectly by altering the affinity of the ribosome for aminoacyl-tRNA, thus increasing their reactivity as acceptors for peptidyl transferase.
  Evidence for the pathway: by sequence model

Pathway: polypeptide chain elongation (protein biosynthesis) in Wolbachia sp. subsp. Drosophila simulans (strain wRi).
